Pathway figure: SCF involves in the regulation of immune response
Paper: SKP1‐CUL1‐F‐box: Key molecular targets affecting disease progression. Xiangrong Zeng, et al. FASEB J. 2025 Jan 15;39(2). PMC11734646, F9
Automatic matches of the figure's words to Homo sapiens gene names (unchecked): FBXO3, FBXL19, FBXW11, FBXO21, AIRE, PKD1

Caption: SCF involves in the regulation of immune response. SCF (Fbxo3) ubiquitination of AIRE promotes AIRE binding to b (P‐TEFb) and increases AIRE expression, thereby facilitating the expression of specific antigens in the thymus. LPS promotes SCF (β‐TrCP) to degrade PKD1, inhibiting the TLR inflammatory signaling pathway. SCF (Fbxl19) targets ISGylation of p65 to reduce inflammation and inflammation‐induced damage in mice. Following Fbxl19 deletion, p65 phosphorylation increases, enhancing the inflammatory response. Fbxw11 deletion promotes the phosphorylation of PKR and eIF2α, leading to the shutdown of protein synthesis in RVFV‐infected cells and inhibition of viral proliferation. Fbxo2 ubiquitination of GAS promotes cell heterophagic degradation of bacterial pathogens. SCF (Fbxo21) mediates polyubiquitination of ASK1, promoting the production of interferon IFNα/β
